Organism: Homo sapiens
Category: Metabolite Pathway / Metabolic

Description:
Gallium citrate Ga-67 is a drug that is not metabolized by the human body as determined by current research and biotransformer analysis. Gallium citrate Ga-67 passes through the liver and is then excreted from the body mainly through the kidney.

Proteins:
Solute carrier organic anion transporter family member 1B1 (SLCO1B1, Q9Y6L6)

Compounds and other labels in the diagram:
Citrate; Gallium; Liver

References:
PMID 29126136, PMID 10358072, PMID 10601278, PMID 10644574

Pathway: Gallium citrate Ga-67 Drug Metabolism (SMP0130601)